# CDK5 regulatory subunit-associated protein 3
KEGG ortholog K28116
Symbol: CDK5RAP3

[Functional classification]
- KEGG Orthology (KO) > Brite Hierarchies > Protein families: genetic information processing > Membrane trafficking
- Membrane trafficking > Autophagy > ER-phagy > ER-phagy recepters

[Genes in model organisms]
- Homo sapiens (human): CDK5RAP3
- Mus musculus (house mouse): Cdk5rap3
- Drosophila melanogaster (fruit fly): CG30291
- Caenorhabditis elegans (nematode): cdkr-3
- Arabidopsis thaliana (thale cress): AT5G06830
- Rattus norvegicus (rat): Cdk5rap3
- Danio rerio (zebrafish): cdk5rap3
- Oryza sativa japonica (Japanese rice): 4340889

[Cross-references]
- GO: 0051019 0051059 0097371 1990756

[References]
- Jiang H et al. Cdk5 activator-binding protein C53 regulates apoptosis induced by genotoxic stress via modulating the G2/M DNA damage checkpoint. J Biol Chem 280:20651-9 (2005) PMID:15790566
